Organism: Gallus gallus (Chicken)

Member: Delta(14)-sterol reductase LBR, gene LBR, UniProt P23913, EC 1.3.1.70
  5alpha-cholest-8,14-dien-3beta-ol + NADPH + H(+) = 5alpha-cholest-8-en-3beta-ol + NADP(+) [RHEA:46456]
  4,4-dimethyl-5alpha-cholesta-8,24-dien-3beta-ol + NADP(+) = 4,4-dimethyl-5alpha-cholesta-8,14,24-trien-3beta-ol + NADPH + H(+) [RHEA:18561]
  4,4-dimethyl-8,14-cholestadien-3beta-ol + NADPH + H(+) = 4,4-dimethyl-5alpha-cholest-8-en-3beta-ol + NADP(+) [RHEA:46812]
  Location: Nucleus inner membrane; Multi-pass membrane protein. Nucleus. Cytoplasm. Endoplasmic reticulum membrane

Pathway: cholesterol biosynthesis (steroid biosynthesis) in Gallus gallus (Chicken).
